A KEGG ortholog group

[Diseases]
  Odontochondrodysplasia (H02349)

[Functional classification]
  KEGG Orthology (KO) > Brite Hierarchies > Protein families: signaling and cellular processes > Domain-containing proteins not elsewhere classified
  Domain-containing proteins not elsewhere classified > Src homology (SH) domain-containing proteins > Other SH2 and SH3-containing proteins

This ortholog is transport and Golgi organization protein 1.
KEGG ortholog K23704
Symbol: MIA3, TANGO1

[Genes in model organisms]
  Homo sapiens (human): MIA3
  Mus musculus (house mouse): Mia3
  Drosophila melanogaster (fruit fly): Tango1
  Rattus norvegicus (rat): Mia3
  Danio rerio (zebrafish): mia3

[Cross-references]
  GO: 0038024
  TC: 9.B.113.1.2

[References]
  Bosserhoff AK et al. Characterization and expression pattern of the novel MIA homolog TANGO. Gene Expr Patterns 4:473-9 (2004) doi:10.1016/j.modgep.2003.12.002
